Left side:
- 3-(2,4-dioxopentyl)-2,3,6,8,9-pentahydroxy-1-oxo-1,2,3,4-tetrahydroanthracene-2-carboxyl-[ACP]: GENERIC:16520; reactive part O-(S-3-(2,4-dioxopentyl)-2,3,6,8,9-pentahydroxy-1-oxo-1,2,3,4-tetrahydroanthracene-2-carboxylpantetheine-4'-phosphoryl)-L-serine residue (CHEBI:149688)
Right side:
- 2-acetyl-3,4a,8,10,11,12a-hexahydroxy-1,4,4a,5,12,12a-hexahydrotetracene-1,12-dione [3-acetyl-4a,6,7,9,12a-pentahydroxy-4,5-dioxo-1,4,4a,5,12,12a-hexahydrotetracen-2-olate]: CHEBI:146218; formula C20H15O9, charge -1; SMILES CC(=O)C1=C([O-])CC2(O)Cc3cc4cc(O)cc(O)c4c(O)c3C(=O)C2(O)C1=O
- holo-[ACP]: GENERIC:9685; reactive part O-(pantetheine-4'-phosphoryl)-L-serine residue (CHEBI:64479)
- H(+) [hydron]: CHEBI:15378; formula H, charge 1; SMILES [H+]
Reaction SMILES (left to right): *N[C@@H](COP(=O)([O-])OCC(C)(C)[C@@H](O)C(=O)NCCC(=O)NCCSC(=O)C1(O)C(=O)C2=C(O)C3=C(C=C(O)C=C3O)C=C2CC1(O)CC(=O)CC(C)=O)C(*)=O>>CC(=O)C1=C([O-])CC2(O)CC3=CC4=C(C(O)=CC(O)=C4)C(O)=C3C(=O)C2(O)C1=O.*N[C@@H](COP(=O)([O-])OCC(C)(C)[C@@H](O)C(=O)NCCC(=O)NCCS)C(*)=O.[H+]
Status: approved, chemically balanced.

Enzymes curated in Swiss-Prot (2 proteins, 2 organisms):
- Aspergillus niger: adaB, Lactamase-like protein adaB (G3KLH5; physiological direction left-to-right; experimental; PMID:21866960)
- Aspergillus niger (strain ATCC MYA-4892 / CBS 513.88 / FGSC A1513): adaB, Lactamase-like protein adaB (A2QX23; physiological direction left-to-right; experimental; PMID:21866960)

Literature: PMID:21866960

These participants make up RHEA:64096: 3-(2,4-dioxopentyl)-2,3,6,8,9-pentahydroxy-1-oxo-1,2,3,4-tetrahydroanthracene-2-carboxyl-[ACP] = 2-acetyl-3,4a,8,10,11,12a-hexahydroxy-1,4,4a,5,12,12a-hexahydrotetracene-1,12-dione + holo-[ACP] + H(+)
